Organism: Homo sapiens
Source: iPTMnet

Substrates (phosphorylation sites) (10):
- BDKRB2 (bradykinin receptor B2): S366 (SIGNOR); S373 (SIGNOR); S375 (SIGNOR); PMID 11517230
- CLTB (clathrin light chain B): S205 (SIGNOR); PMID 22704991
- EZR (ezrin): T567 (SIGNOR); PMID 15843435
- MAPK14 (mitogen-activated protein kinase 14): T123 (neXtProt); T123 (SIGNOR); PMID 17055984
- MC4R (melanocortin 4 receptor): S329 (SIGNOR); S330 (SIGNOR); T312 (SIGNOR); PMID 12639913
- OPRD1 (opioid receptor delta 1): S363 (SIGNOR); T358 (SIGNOR); PMID 11040053
- OPRM1 (opioid receptor mu 1): S357 (SIGNOR); S358 (SIGNOR); T356 (SIGNOR); PMID 12123746
- PDE6G (phosphodiesterase 6G): T62 (SIGNOR); PMID 11502744, 12624098
- RPLP2 (ribosomal protein lateral stalk subunit P2): S102 (SIGNOR); S105 (SIGNOR); PMID 12379128
- SNCA (synuclein alpha): S129 (SIGNOR); PMID 10852916

Enzyme: GRK2 (G protein-coupled receptor kinase 2)
